ATP:pyruvate,water phosphotransferase
KEGG reaction R00199

[Equation]
ATP + Pyruvate + H2O <=> AMP + Phosphoenolpyruvate + Orthophosphate

[Compounds]
  H2O (C00001, H2O)
  ATP (C00002, C10H16N5O13P3)
  Orthophosphate (C00009, H3PO4)
  AMP (C00020, C10H14N5O7P)
  Pyruvate (C00022, C3H4O3)
  Phosphoenolpyruvate (C00074, C3H5O6P)

[Substrate-product pairs]
  ATP / AMP (RC00002)
  Pyruvate / Phosphoenolpyruvate (RC00015)

[Pathways]
  Glycolysis / Gluconeogenesis (map00010)
  Pyruvate metabolism (map00620)
  Methane metabolism (map00680)
  Other carbon fixation pathways (map00720)
  Metabolic pathways (map01100)
  Biosynthesis of secondary metabolites (map01110)
  Microbial metabolism in diverse environments (map01120)
  Carbon metabolism (map01200)

[Modules]
  Reductive citrate cycle (Arnon-Buchanan cycle) (M00173)
  Dicarboxylate-hydroxybutyrate cycle (M00374)

[Enzymes]
  pyruvate, water dikinase (EC 2.7.9.2)

[Orthologs]
  pyruvate, water dikinase (pps, ppsA, K01007): E. coli ppsA

[Comment]
  multi-step reaction

[Cross-references]
  RHEA: 11367
